(Gal)4 (GlcNAc)6 (LFuc)1 (Man)3 (Neu5Ac)3
KEGG glycan G03828

Properties
* Mass: 3392.1
* Composition: (Gal)4 (GlcNAc)6 (LFuc)1 (Man)3 (Neu5Ac)3

Cross-references
* CCSD
* GlyTouCan: G31540AF
* JCGGDB: JCGG-STR010490
